Ndp mouse PMID:25414188
GO-CAM causal activity model. Organism: Mus musculus.
Gene products: Epas1, Fzd4, Ndp, Nrp1

Activities:
1. activity of Ndp [PMID 25414188]
   is causally upstream of or within response to hypoxia [PMID 25414188]
2. activity of Fzd4 [PMID 25414188]
   is causally upstream of or within response to hypoxia [PMID 25414188]
3. activity of Ndp [PMID 25414188]
   is causally upstream of or within retina vasculature development in camera-type eye [PMID 25414188]
4. activity of Fzd4 [PMID 25414188]
   is causally upstream of or within retina vasculature development in camera-type eye [PMID 25414188]
5. activity of Ndp [PMID 25414188]
   is causally upstream of or within cell population proliferation [PMID 25414188]
6. activity of Fzd4 [PMID 25414188]
   is causally upstream of or within cell population proliferation [PMID 25414188]
7. activity of Epas1 [PMID 25414188]
   is causally upstream of or within gene expression [PMID 25414188]
8. activity of Epas1 [PMID 25414188]
   is causally upstream of or within response to hypoxia [PMID 25414188]
9. activity of Nrp1 [PMID 25414188]
   is causally upstream of or within retina vasculature development in camera-type eye [PMID 25414188]